A drug

## Properties
  Formula: C16H13N2O6P. 2Na
  Exact mass: 406.0307
  Mol weight: 406.24

## Efficacy
  Anticonvulsant

## Targets
  SCN1A
  SCN2A
  SCN3A
  SCN4A
  SCN5A
  SCN8A
  SCN9A
  SCN10A
  SCN11A

## Pathways of the targets
  Dopaminergic synapse (hsa04728)

## Metabolism
  Enzyme: CYP2C9; CYP2C19

## Interactions
  CYP induction: CYP3A4, CYP2B6
  Transporter induction: ABCB1

## Class
  Neuropsychiatric agent
  DG03199  Antiepileptic agent
  DG02031  Hydantoin antiepileptic
  Metabolizing enzyme substrate
  DG01642  CYP2C9 substrate
  DG01639  CYP2C19 substrate
  Metabolizing enzyme inducer
  DG02891  CYP2B6 inducer
  DG02853  CYP3A/CYP3A4 inducer
  DG01635  CYP3A4 inducer
  Transporter inducer
  DG01893  ABCB1 inducer

The drug described above: Fosphenytoin sodium (USP)
KEGG drug D02096
Also called: Cerebyx (TN); Sesquient (TN)

## Classification
  Anatomical Therapeutic Chemical (ATC) classification > N NERVOUS SYSTEM > N03 ANTIEPILEPTICS > N03A ANTIEPILEPTICS > N03AB Hydantoin derivatives > N03AB05 Fosphenytoin
  USP drug classification > Anticonvulsants > Sodium Channel Agents > Fosphenytoin
  Drug groups > Neuropsychiatric agent > DG03199  Antiepileptic agent > DG02031  Hydantoin antiepileptic > DG00847  Fosphenytoin
  Drug groups > Metabolizing enzyme substrate > DG01642  CYP2C9 substrate > DG00847  Fosphenytoin
  Drug groups > Metabolizing enzyme substrate > DG01639  CYP2C19 substrate > DG00847  Fosphenytoin
  Drug groups > Metabolizing enzyme inducer > DG02891  CYP2B6 inducer > DG00847  Fosphenytoin
  Drug groups > Metabolizing enzyme inducer > DG02853  CYP3A/CYP3A4 inducer > DG01635  CYP3A4 inducer > DG00847  Fosphenytoin
  Drug groups > Transporter inducer > DG01893  ABCB1 inducer > DG00847  Fosphenytoin
  Drug classes > Neuropsychiatric agent > DG03199  Antiepileptic agent
  Target-based classification of drugs > Ion channels > Voltage-gated ion channels > Sodium channels > SCN1A
  Target-based classification of drugs > Ion channels > Voltage-gated ion channels > Sodium channels > SCN2A
  Target-based classification of drugs > Ion channels > Voltage-gated ion channels > Sodium channels > SCN3A
  Target-based classification of drugs > Ion channels > Voltage-gated ion channels > Sodium channels > SCN4A
  Target-based classification of drugs > Ion channels > Voltage-gated ion channels > Sodium channels > SCN5A
  Target-based classification of drugs > Ion channels > Voltage-gated ion channels > Sodium channels > SCN8A
  Target-based classification of drugs > Ion channels > Voltage-gated ion channels > Sodium channels > SCN9A
  Target-based classification of drugs > Ion channels > Voltage-gated ion channels > Sodium channels > SCN10A
  Target-based classification of drugs > Ion channels > Voltage-gated ion channels > Sodium channels > SCN11A
  Drug metabolizing enzymes and transporters [br08309.html] > Drug metabolizing enzymes
  Drug metabolizing enzymes and transporters [br08309.html] > Drug transporters
  Pharmacogenomic biomarkers [br08341.html] > Polymorphisms and mutations affecting drug response

## Comment
  Hydantoin derivative
  Active form of prodrug: Phenytoin
  ATC code: N03AB05
  Chemical structure group: DG00847
  Product (DG00847): D02096<US> D07595<JP>

## Cross-references
  CAS: 92134-98-0
  PubChem: 7849157
  LigandBox: D02096
  J-GLOBAL: J353.480D
